Organism: Homo sapiens

Receptors in cell-cell communication lists:
[this ligand] (Protocadherin gamma-B7): listed by CellChatDB v2, ConnectomeDB2025; PCDH signalling; cell-cell contact; inferred from the human pair; PMID 35253643, 32694982, 25171406

Ligand: PCDHGB7
Protein name: Protocadherin gamma-B7